Data on one enzyme class from the literature (BRENDA) (part 1 of 3)
Reaction: N-acylphosphatidylethanolamine + H2O = N-acylethanolamine + a 1,2-diacylglycerol 3-phosphate
Natural substrates and products in Rattus norvegicus: N-arachidonoylphosphatidylethanolamine + H2O -> N-arachidonoylethanolamine + phosphatidic acid (the enzyme is involved in the biosynthesis of anandamide, an endocannabinoid that belongs to the class of bioactive, long-chain N-acylethanolamines; product: N-arachidonoylethanolamine i.e. anandamide) [Ueda 2005, Okamoto 2007]; N-acylphosphatidylethanolamine + H2O -> N-acylethanolamine + phosphatidate [Petersen 1999]; N-arachidonoylphosphatidylethanolamine + H2O -> N-arachidonoylethanolamine + phosphatidic acid (the enzyme is involved in the biosynthesis of anandamide (N-arachidonoylethanolamine). NAPE-PLD is responsible for the conversion of N-acylphosphatidylethanolamines to N-acylethanolamines in vivo, but other enzyme(s) or pathway(s) are also involved in it, especially in the formation of polyunsaturated N-acylethanolamines, including anandamide. Unlike classical neurotransmitters and neuropeptides, endocannabinoids are not stored in vesicles in the cell, rather they are produced on demand from membrane phospholipids by a series of intracellular enzymes and released from cells, followed by immediate action as signaling molecules. Binding of endocannabinoids as well as cannabinoids to cannabinoid receptors results in the decrease in intracellular cyclic AMP level and the activation of mitogen-activated protein kinase through the coupled Gi/o proteins. The activation of cannabinoid receptors modulates ion channels through Gi/o proteins, leading to the activation of A-type and inwardly rectifying potassium channels and the inhibition of N-type and P/Q-type calcium channels. The endocannabinoid system is involved in a broad range of physiological functions, such as emotion, cardiovascular regulation, energy metabolism, and reproduction, and in a growing number of pathophysiological conditions; product: N-arachidonoylethanolamine i.e. anandamide) [Wang 2009]
Substrates and products in Rattus norvegicus: N-palmitoylphosphatidylethanolamine + H2O -> N-palmitoylethanolamine + phosphatidate [Ueda 2005, Wang 2007]; low activity with N-acetylphosphatidylethanolamine or N-formylphosphatidylethanolamine. The specific activities with N-palmitoyl-lyso-phosphatidylethanolamine and glycerophospho(N-palmitoyl)ethanolamine are 4% and 1%, respectively, of that with N-palmitoylphosphatidylethanolamine. Furthermore, N-palmitoylethanolamine phosphate is totally inactive. N-Palmitoyl-phosphatidylserine, phosphatidylethanol, and phosphatidylbutanol are hydrolyzed at less than 0.4% of the activity as compared with N-palmitoylphosphatidylethanolamine [Wang 2006]; N-arachidonoyl-1,2-dioleoyl-phosphatidylethanolamine + H2O -> N-arachidonoylethanolamine + 1,2-dioleoyl-sn-glycerol 3-phosphate [Wang 2006]; N-butanoyl-1-palmitoyl-2-linoleoylphosphatidylethanolamine + H2O -> N-butanoylethanolamine + 1-palmitoyl-2-linoleoyl-sn-glycerol 3-phosphate [Wang 2006]; N-decanoyl-1-palmitoyl-2-linoleoylphosphatidylethanolamine + H2O -> N-decanoylethanolamine + 1-palmitoyl-2-linoleoyl-sn-glycerol 3-phosphate [Wang 2006]; N-hexanoyl-1-palmitoyl-2-linoleoylphosphatidylethanolamine + H2O -> N-hexanoylethanolamine + 1-palmitoyl-2-linoleoyl-sn-glycerol 3-phosphate [Wang 2006]; N-lauroyl-1,2-dioleoyl-phosphatidylethanolamine + H2O -> N-lauroylethanolamine + 1,2-dioleoyl-sn-glycerol 3-phosphate [Wang 2006]; N-myristoyl-1,2-dioleoyl-phosphatidylethanolamine + H2O -> N-myristoylethanolamine + 1,2-dioleoyl-sn-glycerol 3-phosphate [Wang 2006]; N-octanoyl-1-palmitoyl-2-linoleoylphosphatidylethanolamine + H2O -> N-octanoylethanolamine + 1-palmitoyl-2-linoleoyl-sn-glycerol 3-phosphate [Wang 2006]; N-oleoyl-1,2-dioleoyl-phosphatidylethanolamine + H2O -> N-oleoylethanolamine + 1,2-dioleoyl-sn-glycerol 3-phosphate [Wang 2006]; N-palmitoyl-1,2-dioleoyl-phosphatidylethanolamine + H2O -> N-palmitoylethanolamine + 1,2-dioleoyl-sn-glycerol 3-phosphate [Wang 2006, Liu 2002]; N-stearoyl-1,2-dioleoyl-phosphatidylethanolamine + H2O -> N-stearoylethanolamine + 1,2-dioleoyl-sn-glycerol 3-phosphate [Wang 2006]; N-arachidonoyl-1,2-dioleoyl-phosphatidylehanolamine + H2O -> N-arachidonoylethanolamine + 1,2-dioleoyl-sn-glycerol 3-phosphate (hydrolysis rate with 0.1 mM N-arachidonoyl-1,2-dioleoyl-phosphatidylehanolamine is about 50% of that with 0.1 mM N-palmitoyl-1,2-dioleoyl-phosphatidylethanolamine) [Liu 2002]; NAPE-PLD is not capable of catalysing a transphosphatidylation reaction [Petersen 1999]
Substrates and products in Rattus norvegicus: N-palmitoyl-1-palmitoyl-2-oleoylphosphatidylethanolamine + H2O -> N-palmitoylethanolamine + 1-palmitoyl-2-oleoyl-sn-glycerol 3-phosphate [Petersen 1999]; the enzyme is inactive with phosphatidylcholine and phosphatidylethanolamine. No transphosphatidation [Okamoto 2003]; N-arachidonoyl-1,2-dioleoylphosphatidylethanolamine + H2O -> N-arachidonoylethanolamine + 1,2-dioleoyl-sn-glycerol 3-phosphate [Okamoto 2003]; N-arachidonoyl-1-oleoyl-2-lysophosphatidylethanolamine + H2O -> N-arachidonoylethanolamine + 1-oleoyl-2-lyso-sn-glycerol 3-phosphate [Okamoto 2003]; N-oleoyl-1,2-dioleoylphosphatidylethanolamine + H2O -> N-oleoylethanolamine + 1,2-dioleoyl-sn-glycerol 3-phosphate [Okamoto 2003]; N-palmitoyl-1-palmitoyl-2-linoleoylphosphatidylethanolamine + H2O -> N-palmitoylethanolamine + 1-palmitoyl-2-linoleoyl-sn-glycerol 3-phosphate [Okamoto 2003]; N-palmitoyl-1-palmitoyl-2-lysophosphatidylethanolamine + H2O -> N-palmitoylethanolamine + 1-palmitoyl-2-lyso-sn-glycerol 3-phosphate [Okamoto 2003]; N-stearoyl-1,2-dioleoylphosphatidylethanolamine + H2O -> N-stearoylethanolamine + 1,2-dioleoyl-sn-glycerol 3-phosphate [Okamoto 2003]; N-arachidonoylphosphatidylethanolamine + H2O -> N-arachidonoylethanolamine + phosphatidic acid [Morishita 2005, Wang 2009]; N-palmitoylphosphatidylethanolamine + H2O -> N-palmitoylethanolamine + phosphatidic acid [Morishita 2005]; N-arachidonoylphosphatidylethanolamine + H2O -> N-arachidonoylethanolamine + phosphatidate [Wang 2007]; N-oleoylphosphatidylethanolamine + H2O -> N-oleoylethanolamine + phosphatidate [Wang 2007]; N-stearoylphosphatidylethanolamine + H2O -> N-stearoylethanolamine + phosphatidate [Wang 2007]; lacks the ability to catalyze a transphosphatidylation [Wang 2009]
Metals and ions in Rattus norvegicus: Ba2+ (stimulated up to 30fold by millimolar order of Ca2+. This effect is fully substituted by other divalent cations such as Co2+, Mg2+, Mn2+, Ba2+, Sr2+ and Ni2+) [Ueda 2005]; Ca2+ (stimulated up to 30fold by millimolar order of Ca2+. This effect is fully substituted by other divalent cations such as Co2+, Mg2+, Mn2+, Ba2+, Sr2+ and Ni2+) [Ueda 2005]; Co2+ (stimulated up to 30fold by millimolar order of Ca2+. This effect is fully substituted by other divalent cations such as Co2+, Mg2+, Mn2+, Ba2+, Sr2+ and Ni2+) [Ueda 2005]; Mg2+ (stimulated up to 30fold by millimolar order of Ca2+. This effect is fully substituted by other divalent cations such as Co2+, Mg2+, Mn2+, Ba2+, Sr2+ and Ni2+) [Ueda 2005]; Mn2+ (stimulated up to 30fold by millimolar order of Ca2+. This effect is fully substituted by other divalent cations such as Co2+, Mg2+, Mn2+, Ba2+, Sr2+ and Ni2+) [Ueda 2005]; Ni2+ (stimulated up to 30fold by millimolar order of Ca2+. This effect is fully substituted by other divalent cations such as Co2+, Mg2+, Mn2+, Ba2+, Sr2+ and Ni2+) [Ueda 2005]; Sr2+ (stimulated up to 30fold by millimolar order of Ca2+. This effect is fully substituted by other divalent cations such as Co2+, Mg2+, Mn2+, Ba2+, Sr2+ and Ni2+) [Ueda 2005]; Ba2+ (stimulates) [Wang 2006]; Ca2+ (stimulates at millimolar concentrations, EC50: 1.4 mM) [Wang 2006]; Co2+ (stimulates) [Wang 2006]; Mg2+ (stimulates at millimolar concentrations, EC50: 2.3 mM) [Wang 2006]; Mn2+ (stimulates) [Wang 2006]; Sr2+ (stimulates) [Wang 2006]; Zn2+ (the enzyme belongs to the metallo-beta-lactamase family, presence of catalytically important zinc) [Wang 2006, Wang 2009]; Zn2+ (presence of of catalytically crucial Zn2+, NAPE-PLD is a member of the metallo-beta-lactamase family) [Okamoto 2007]; Ca2+ (activation is observed only in the enzyme preparations after solubilization, EC50: 3 mM. Synergistic activation of the enzyme by spermine and CaCl2 or by spermine and Triton X-100 is not observed) [Liu 2002]; Zinc (member of the zinc metallohydrolase family of the beta-lactamase fold) [Okamoto 2003]; Ba2+ (10 mM, stimulates) [Wang 2007]; Ca2+ (in the presence of 100 mM phospholipid (phosphatidylethanolamine, phosphatidylcholine, or phosphatidylserine), Ca2+ dose-dependently activates NAPE-PLD in varied degrees. Ca2+ at 10 mM stimulates the activity 2.1 fold in the presence of phosphatidylethanolamine. In the presence of phosphatidylcholine or phosphatidylserine, the stimulatory effects of 10 mM Ca2+ (5.2 and 10 fold, respectively) are similar to the effect by 10 mM Ca2+ in the absence of phospholipids (7fold)) [Wang 2007]
Metals and ions in Rattus norvegicus: Co2+ (10 mM, stimulates) [Wang 2007]; Mg2+ (10 mM, stimulates) [Wang 2007]; Ni2+ (10 mM, stimulates) [Wang 2007]; Sr2+ (10 mM, stimulates) [Wang 2007]
Activators (+) in Rattus norvegicus: spermine [Ueda 2005]; putrescine (activity is increased 6fold at 10 mM) [Liu 2002]; spermidine (EC50: about 1 mM) [Liu 2002]; spermine (activation is observed only in the enzyme preparations after solubilization. EC50: about 0.1 mM. Synergistic activation of the enzyme by spermine and CaCl2 or by spermine and Triton X-100 is not observed) [Liu 2002]; Triton X-100 (maximally active at 0.05%, higher concentrations reduce activity. Synergistic activation of the enzyme by spermine and CaCl2 or by spermine and Triton X-100 is not observed) [Liu 2002]; 1,2-dioleoylphosphatidylcholine (0.1 mM, 1.3fold stimulation) [Wang 2007]; 1,2-dioleoylphosphatidylethanolamine (0.1 mM, increases activity with N-palmitoylphosphatidylamine (0.025 mM) 3.3fold, increases activity with N-arachidonoylphosphatidylamine (0.025 mM), N-oleoylphosphatidylamine (0.025 mM) and N-stearoylphosphatidylamine (0.025 mM), 2.6-2.7fold) [Wang 2007]; 1,2-dipalmitoylphosphatidylcholine (0.1 mM, 1.3fold stimulation) [Wang 2007]; 1,2-dipalmitoylphosphatidylethanolamine [Wang 2007]
Inhibitors (-) in Rattus norvegicus: Cu2+ [Wang 2006]; Fe2+ [Wang 2006]; Hg2+ [Wang 2006]; Zn2+ [Wang 2006]; p-chloromercuribenzoate [Okamoto 2007]; methyl arachidonyl fluorophosphonate (above 0.1 mM) [Petersen 1999]; oleate [Petersen 1999]; cetyltrimethylammonium chloride (strongly inhibits the enzyme of all brain regions) [Morishita 2005]; p-chloromercuribenzoic acid (strongly inhibits the enzyme of all brain regions) [Morishita 2005]; Cd2+ (10 mM, more than 90% inhibition) [Wang 2007]; Cu2+ (10 mM, more than 90% inhibition) [Wang 2007]; Hg2+ (10 mM, more than 90% inhibition) [Wang 2007]; Zn2+ (10 mM, more than 90% inhibition) [Wang 2007]
KM in Rattus norvegicus: 0.008 mM for N-palmitoylphosphatidylethanolamine (37°C, pH not specified in the publication, Ca2+ stimulated enzyme) [Ueda 2005]; 0.045 mM for N-palmitoylphosphatidylethanolamine (37°C, pH not specified in the publication, Triton X-100 stimulated enzyme) [Ueda 2005]; 0.0029 mM for N-palmitoyl-1,2-dioleoyl-phosphatidylethanolamine (37°C, pH 7.4, mutant enzyme DELTAN55) [Wang 2006]; 0.0036 mM for N-palmitoyl-1,2-dioleoyl-phosphatidylethanolamine (37°C, pH 7.4, mutant enzyme 387stop) [Wang 2006]; 0.0042 mM for N-palmitoyl-1,2-dioleoyl-phosphatidylethanolamine (37°C, pH 7.4, mutant enzyme C237S) [Wang 2006]; 0.0043 mM for N-palmitoyl-1,2-dioleoyl-phosphatidylethanolamine (37°C, pH 7.4, mutant enzyme C122S) [Wang 2006]; 0.0045 mM for N-palmitoyl-1,2-dioleoyl-phosphatidylethanolamine (37°C, pH 7.4, mutant enzyme C288S) [Wang 2006]; 0.0047 mM for N-palmitoyl-1,2-dioleoyl-phosphatidylethanolamine (37°C, pH 7.4, wild-type enzyme) [Wang 2006]; 0.0047 mM for N-palmitoyl-1,2-dioleoyl-phosphatidylethanolamine (37°C, pH 7.4, mutant enzyme C170S) [Wang 2006]; 0.0061 mM for N-palmitoyl-1,2-dioleoyl-phosphatidylethanolamine (37°C, pH 7.4, mutant enzyme C255S) [Wang 2006]; 0.0142 mM for N-palmitoyl-1,2-dioleoyl-phosphatidylethanolamine (37°C, pH 7.4, mutant enzyme H380R) [Wang 2006]; 0.0143 mM for N-palmitoyl-1,2-dioleoyl-phosphatidylethanolamine (37°C, pH 7.4, mutant enzyme C224S) [Wang 2006]; 0.0647 mM for N-palmitoyl-1,2-dioleoyl-phosphatidylethanolamine (37°C, pH 7.4, mutant enzyme L207F) [Wang 2006]; 0.002 mM for N-palmitoyl-1,2-dioleoyl-phosphatidylethanolamine (pH 7.5, 37°C, in presence of 1 mM spermine) [Liu 2002]; 0.0028 mM for N-arachidonoyl-1,2-dioleoylphosphatidylethanolamine (pH 7.5, 37°C) [Okamoto 2003]; 0.0029 mM for N-oleoyl-1,2-dioleoylphosphatidylethanolamine (pH 7.5, 37°C) [Okamoto 2003]; 0.0033 mM for N-palmitoyl-1-palmitoyl-2-linoleoylphosphatidylethanolamine (pH 7.5, 37°C) [Okamoto 2003]; 0.0034 mM for N-stearoyl-1,2-dioleoylphosphatidylethanolamine (pH 7.5, 37°C) [Okamoto 2003]; 0.004 mM for N-palmitoyl-1-palmitoyl-2-lysophosphatidylethanolamine (pH 7.5, 37°C) [Okamoto 2003]; 0.004 mM for N-arachidonoyl-1-oleoyl-2-lysophosphatidylethanolamine (pH 7.5, 37°C) [Okamoto 2003]; 0.0017 mM for N-palmitoylphosphatidylethanolamine (pH 7.4, 37°C, 10 mM CaCl2, 0.1 mM 1,2-dioleoyl-phosphatidylethanolamine) [Wang 2007]; 0.0022 mM for N-palmitoylphosphatidylethanolamine (pH 7.4, 37°C, 5 mM EDTA) [Wang 2007]; 0.0038 mM for N-palmitoylphosphatidylethanolamine (pH 7.4, 37°C, 5 mM EDTA, 0.1 mM 1,2-dipalmitoyl-phosphatidylcholine) [Wang 2007]
KM in Rattus norvegicus: 0.004 mM for N-palmitoylphosphatidylethanolamine (pH 7.4, 37°C, 10 mM CaCl2) [Wang 2007]; 0.0069 mM for N-palmitoylphosphatidylethanolamine (pH 7.4, 37°C, 10 mM CaCl2, 0.1 mM 1,2-dioleoyl-phosphatidylserine) [Wang 2007]; 0.0116 mM for N-palmitoylphosphatidylethanolamine (pH 7.4, 37°C, 5 mM EDTA, 0.1 mM 1,2-dioleoyl-phosphatidylethanolamine) [Wang 2007]; 0.0122 mM for N-palmitoylphosphatidylethanolamine (pH 7.4, 37°C, 10 mM CaCl2, 0.1 mM 1,2-dipalmitoyl-phosphatidylcholine) [Wang 2007]; 0.0122 mM for N-palmitoylphosphatidylethanolamine (pH 7.4, 37°C, 5 mM EDTA, 0.1 mM 1,2-dioleoyl-phosphatidylserine) [Wang 2007]
Specific activity in Rattus norvegicus: 0.406 µmol/min/mg (37°C, pH and temperature not specified in the publication) [Ueda 2005]; 2.6 µmol/min/mg (37°C, pH 7.4, substrate: N-palmitoyl-1,2-dioleoyl-phosphatidylethanolamine, wild-type enzyme) [Wang 2006]; 0.0979 µmol/min/mg (substrate: N-palmitoyl-1-palmitoyl-2-linoleoyl-phosphatidylethanolamine, pH 7.5, 37°C) [Okamoto 2003]
Expression in Rattus norvegicus: the enzyme appears to be constitutively active [Okamoto 2007]
Localisation in Rattus norvegicus: microsome [Petersen 1999]; membrane [Okamoto 2003, Wang 2007, Wang 2009]
Source tissue in Rattus norvegicus: heart [Ueda 2005, Liu 2002, Petersen 1999, Okamoto 2003]; brain (widely distributed in various brain regions of rat, with the highest activity in the brain stem. The enzyme activity in rat brain changes during development, and infant rats show a several-fold higher activity than adult rats) [Okamoto 2007]; testis [Okamoto 2007, Okamoto 2003]; brain [Petersen 1999, Okamoto 2003]; kidney [Okamoto 2003]; brain (distribution of NAPE-PLD in various brain regions and its age-dependent expression) [Morishita 2005]; hippocampus (proliferator-activated receptor PPARalpha is expressed in the calbindin-containing cells of the granular cell-layer of the dentate gyrus and the stratum pyramidale of CA1. These principal PPARalpha+/calbindin+ cells are closely surrounded by N-acyl phosphatidylethanolamine phospholipase D+ fiber varicosities. No pyramidal PPARalpha+/calbindin+ cells are detected in CA3. Most cells containing parvalbumin express both N-acyl phosphatidylethanolamine phospholipase D and PPARalpha in the principal layers of the dentate gyrus and CA1/3. A small number of cells containing PPARalpha and calretinin is found along the hippocampus. Scattered N-acyl phosphatidylethanolamine phospholipase D+/calretinin+ cells are specifically detected in CA3. N-acyl phosphatidylethanolamine phospholipase D+ puncta surround the calretinin+ cells localized in the principal cells of the dentate gyrus and CA1) [Rivera 2014]; glial cell (a substantial proportion of astrocytic and microglial profiles are immunolabeled for both diacylglycerol lipase alpha and NAPE-PLD. NAPE-PLD immunoreactivity on glial profiles at the vicinity of synapses is only occasionally observed. Results suggest that both neurons and glial cells can synthesize and release anandamide in the superficial spinal dorsal horn. Anandamide can predominantly be released from nonsynaptic dendritic and glial compartments) [Hegyi 2012]; neuron (dendritic labeling of N-acylphosphatidylethanolamine-specific phospholipase NAPE-PLD is never observed in association with synaptic contacts. In addition to dendrites, a substantial proportion of astrocytic and microglial profiles are also immunolabeled for both diacylglycerol lipase alpha and NAPE-PLD. NAPE-PLD immunoreactivity on glial profiles at the vicinity of synapses is only occasionally observed. Results suggest that both neurons and glial cells can synthesize and release anandamide in the superficial spinal dorsal horn. Anandamide can predominantly be released from nonsynaptic dendritic and glial compartments) [Hegyi 2012]
Post-translational modification in Rattus norvegicus: the enzyme is not a subject to posttranslational modification [Wang 2009]
Variants in Rattus norvegicus: 367stop (complete loss of activity) [Wang 2006]; 377stop (complete loss of activity) [Wang 2006]; 387stop (Vmax is 20% of wild-type activity, slight decrease in Km-value for N-palmitoyl-1,2-dioleoyl-phosphatidylethanolamine) [Wang 2006]; C170S (Vmax is 44% of wild-type activity) [Wang 2006]; C222S (Vmax is 88% of wild-type activity) [Wang 2006]; C224S (Vmax is 7.8% of wild-type activity) [Wang 2006]; C237S (Vmax is 90% of wild-type activity) [Wang 2006]; C255S (Vmax is 88% of wild-type activity) [Wang 2006]; C288S (Vmax is 87% of wild-type activity) [Wang 2006]; D284N (complete loss of activity) [Wang 2006]; DELTAN138 (complete loss of activity) [Wang 2006]; DELTAN55 (Vmax is 28% of wild-type activity, slight decrease in Km-value for N-palmitoyl-1,2-dioleoyl-phosphatidylethanolamine) [Wang 2006]; DELTAN85 (complete loss of activity) [Wang 2006]; H185N (complete loss of activity) [Wang 2006]; H187N (complete loss of activity) [Wang 2006]; H189N (complete loss of activity) [Wang 2006]; H190N (complete loss of activity) [Wang 2006]; H253N (complete loss of activity) [Wang 2006]; H321N (complete loss of activity) [Wang 2006]; H331N (specific activity is about 4% of wild-type value) [Wang 2006]; H343N (specific activity is similar to wild-type value) [Wang 2006]; H353N (specific activity is similar to wild-type value) [Wang 2006]; H380R (Vmax is about 4% of wild-type activity, single nucleotide polymorphism mutant) [Wang 2006]; L207F (Vmax is about 1% of wild-type activity, single nucleotide polymorphism mutant) [Wang 2006]; C224S (considerable reduction in activity) [Okamoto 2007]; H380R (considerable reduction in activity) [Okamoto 2007]; L207F (considerable reduction in activity) [Okamoto 2007]
Subunits in Rattus norvegicus: x * 46000, SDS-PAGE [Ueda 2005, Wang 2006, Okamoto 2007]; x * 45723, calculated from sequence [Wang 2009]
Molecular weight in Rattus norvegicus: 46000 Da (x * 46000, SDS-PAGE) [Ueda 2005, Wang 2006, Okamoto 2007]; 45723 Da (x * 45723, calculated from sequence) [Wang 2009]
pH optimum in Rattus norvegicus: 7.5 [Ueda 2005]; 7.5 (assay at) [Liu 2002, Okamoto 2003]; 8 (assay at) [Petersen 1999]; 7.4 (assay at) [Morishita 2005, Wang 2007]
Temperature optimum in Rattus norvegicus: 37 °C (assay at) [Liu 2002, Petersen 1999, Okamoto 2003, Morishita 2005, Wang 2007]
Stability in Rattus norvegicus: 1% (w/v) octyl glucoside improves the stability of the purified enzyme [Wang 2006]; one cycle of freezing and thawing causes loss of the enzyme activity up to 50% [Wang 2006]; phenylmethylsulfonylfluoride stabilizes at high concentrations (10 mM) [Petersen 1999]
Storage in Rattus norvegicus: -80°C, in the presence of 1% octyl glucoside [Wang 2006]
Cloning in Rattus norvegicus: overexpression in COS-7 cells [Ueda 2005, Okamoto 2003]; expression in Escherichia coli [Wang 2006, Wang 2007]
Natural substrates and products in Mus musculus: N-arachidonoylphosphatidylethanolamine + H2O -> N-arachidonoylethanolamine + phosphatidic acid (the enzyme is involved in the biosynthesis of anandamide, an endocannabinoid that belongs to the class of bioactive, long-chain N-acylethanolamines; product: N-arachidonoylethanolamine i.e. anandamide) [Ueda 2005]; N-acylphosphatidylethanolamine + H2O -> N-acylethanolamine + phosphatidate (the enzyme is involved in formation of N-acylethanolamines, membrane-derived lipids that are utilized as signaling molecules in the nervous system (e.g., the endocannabinoid anandamide)) [Egertova 2008]; N-arachidonoyl-phosphatidylethanolamine + H2O -> N-arachidonoylethanolamine + phosphatidic acid (the enzyme is involved in the biosynthesis of anandamide, an endocannabinoid that belongs to the class of bioactive, long-chain N-acylethanolamines. Analysis of NAPE-PLD-deficient mice reveals the presence of NAPE-PLD independent pathways for the anandamide formation; product: N-arachidonoylethanolamine i.e. anandamide) [Okamoto 2007]; N-acylphosphatidylethanolamine + H2O -> N-acylethanolamine + phosphatidate (biosynthetic enzyme of anandamide and its related bioactive congeners, the N-acylethanolamines) [Nyilas 2008]; N-arachidonoylphosphatidylethanolamine + H2O -> N-arachidonoylethanolamine + phosphatidic acid (the enzyme is involved in the biosynthesis of anandamide (N-arachidonoylethanolamine). NAPE-PLD is responsible for the conversion of N-acylphosphatidylethanolamines to N-acylethanolamines in vivo, but other enzyme(s) or pathway(s) are also involved in it, especially in the formation of polyunsaturated N-acylethanolamines, including anandamide. Unlike classical neurotransmitters and neuropeptides, endocannabinoids are not stored in vesicles in the cell, rather they are produced on demand from membrane phospholipids by a series of intracellular enzymes and released from cells, followed by immediate action as signaling molecules. Binding of endocannabinoids as well as cannabinoids to cannabinoid receptors results in the decrease in intracellular cyclic AMP level and the activation of mitogen-activated protein kinase through the coupled Gi/o proteins. The activation of cannabinoid receptors modulates ion channels through Gi/o proteins, leading to the activation of A-type and inwardly rectifying potassium channels and the inhibition of N-type and P/Q-type calcium channels. The endocannabinoid system is involved in a broad range of physiological functions, such as emotion, cardiovascular regulation, energy metabolism, and reproduction, and in a growing number of pathophysiological conditions; product: N-arachidonoylethanolamine i.e. anandamide) [Wang 2009]
Natural substrates and products in Mus musculus: recombinant NAPE-PLD catalyzes direct release of N-palmitoylethanolamine from N-palmitoylethanolamine plasmalogen, the reaction is also catalyzes in the brain in absence of NAPE-PLD, overview [Tsuboi 2011]
Substrates and products in Mus musculus: the enzyme hydrolyzes N-acyl-2-lysophosphatidylamines at a much lower rate than N-acyl-phosphatidylethanolamines [Ueda 2005]; N-arachidonoylphosphatidylethanolamine + H2O -> N-arachidonoylethanolamine + phosphatidate (Km values and Vmax values for N-palmitoylphosphatidylethanolamine, N-arachidonoylphosphatidylethanolamine, N-oleoylphosphatidylethanolamine, and N-stearoylphosphatidylethanolamine are similar. The enzyme does not have selectivity for N-acyl groups of N-acylphosphatidylamines) [Ueda 2005]; N-oleoylphosphatidylethanolamine + H2O -> N-oleoylethanolamine + phosphatidate (Km values and Vmax values for N-palmitoylphosphatidylethanolamine, N-arachidonoylphosphatidylethanolamine, N-oleoylphosphatidylethanolamine, and N-stearoylphosphatidylethanolamine are similar. The enzyme does not have selectivity for N-acyl groups of N-acylphosphatidylamines) [Ueda 2005]; N-palmitoylphosphatidylethanolamine + H2O -> N-palmitoylethanolamine + phosphatidate (Km values and Vmax values for N-palmitoyl-phosphatidylethanolamine, N-arachidonoyl-phosphatidylethanolamine, N-oleoyl-phosphatidylethanolamine, and N-stearoyl-phosphatidylethanolamine are similar. The enzyme does not have selectivity for N-acyl groups of N-acylphosphatidylamines) [Ueda 2005]; N-stearoylphosphatidylethanolamine + H2O -> N-stearoylethanolamine + phosphatidate (Km values and Vmax values for N-palmitoylphosphatidylethanolamine, N-arachidonoylphosphatidylethanolamine, N-oleoylphosphatidylethanolamine, and N-stearoylphosphatidylethanolamine are similar. The enzyme does not have selectivity for N-acyl groups of N-acylphosphatidylamines) [Ueda 2005]; N-arachidonoylphosphatidylethanolamine + H2O -> N-arachidonoylethanolamine + phosphatidic acid (product: N-arachidonoylethanolamine i.e. anandamide) [Fezza 2005]; N-palmitoyl-1,2-dioleoyl-phosphatidylethanolamine + H2O -> N-palmitoylethanolamine + 1,2-dioleoyl-sn-glycerol 3-phosphate [Leung 2006]; N-arachidonoylphosphatidylethanolamine + H2O -> N-arachidonoylethanolamine + phosphatidic acid [Wang 2009]; 1,2-dioleoyl-sn-glycero-3-phospho(N-palmitoyl)ethanolamine + H2O -> 1,2-dioleoyl-sn-glycero-3-phosphate + N-palmitoyl-phosphatidylethanolamine [Tsuboi 2011]; 1-O-octadecenyl-2-oleoyl-sn-glycero-3-phospho(N-palmitoyl)ethanolamine + H2O -> 1-O-octadecenyl-2-oleoyl-sn-glycerol-3-phosphate + N-palmitoyl-phosphatidylethanolamine [Tsuboi 2011]; substrate specificity of the brain enzyme, detailed overview [Tsuboi 2011]
Metals and ions in Mus musculus: Ca2+ (required) [Nagy 2009]; Zn2+ (dependent on, NAPE-PLD belongs to the zinc metallohydrolase family of the beta-lactamase fold) [Nagy 2009]; Mg2+ (activates, methyl arachidonyl fluorophosphonate inhibits activation by Mg2+ slightly) [Tsuboi 2011]
Activators (+) in Mus musculus: 15-hydroxy-N-arachidonoylethanolamine (0.005 mM, activation to 145% of the control) [Fezza 2005]
Inhibitors (-) in Mus musculus: 2-arachidonoylglycerol (0.05 mM, 67% loss of activity) [Fezza 2005]; capsaicin (0.005 mM, 20% inhibition) [Fezza 2005]; N-(4-hydroxy-2-methylphenyl)-arachidonoylamide (0.005 mM, 82% inhibition) [Fezza 2005]; N-arachidonoylethanolamine (0.05 mM, 37% loss of activity) [Fezza 2005]; N-oleoylethanolamine (0.05 mM, 36% loss of activity) [Fezza 2005]; N-stearoylethanolamine (0.005 mM, 14% loss of activity) [Fezza 2005]; noladin ether (0.005 mM, 70% loss of activity) [Fezza 2005]; receptor agonist ACEA (0.005 mM, 56% loss of activity) [Fezza 2005]; 4-chloromercuribenzoic acid [Tsuboi 2011]; Ca2+ [Tsuboi 2011]; DTT [Tsuboi 2011]; EDTA [Tsuboi 2011]; Triton X-100 [Tsuboi 2011]
KM in Mus musculus: 0.04 mM for N-arachidonoylphosphatidylethanolamine (pH 7.4, 37°C) [Fezza 2005]
Specific activity in Mus musculus: 0.00002 µmol/min/mg (the endogenous NAPE-PLD activity with the homogenates of COS-7 cells transfected with the insert-free vector, pH and temperature not specified in the publication) [Ueda 2005]; 0.019 µmol/min/mg (hydrolysis of N-palmitoylphosphatidylethanolamine, homogenates of transfected cells, pH and temperature not specified in the publication) [Ueda 2005]; 0.0000193 µmol/min/mg (pH 7.4, 37°C, liver) [Fezza 2005]

Enzyme: EC 3.1.4.54: N-acetylphosphatidylethanolamine-hydrolysing phospholipase D.
Class: Hydrolases > Acting on ester bonds > Phosphoric-diester hydrolases
Synonyms: anandamide-generating phospholipase D, N-acyl phosphatidylethanolamine phospholipase D, N-acyl-phosphatidylethanolamine-specific phospholipase D, N-acylphosphatidylethanolamine-specific phospholipase D, NAPE-hydrolysing phospholipase D, NAPE-PLD
MetaCyc pathways: anandamide biosynthesis I; anandamide biosynthesis II; palmitoyl ethanolamide biosynthesis
Protein in Rattus norvegicus: Napepld (Q769K2) [Ueda 2005, Wang 2006, Okamoto 2007, Liu 2002, Petersen 1999, Okamoto 2003, Wang 2007, Wang 2009]; Napepld (Q769K2) (adult male Wistar) [Morishita 2005]; studied in [Rivera 2014, Hegyi 2012]
Names used in Rattus norvegicus: NAPE-PLD [Ueda 2005, Okamoto 2007, Petersen 1999, Okamoto 2003, Morishita 2005, Wang 2007, Hegyi 2012]; anandamide-generating phospholipase D [Wang 2006]
Protein in Mus musculus: Napepld (Q8BH82) [Ueda 2005, Egertova 2008, Fezza 2005, Okamoto 2005, Leung 2006, Okamoto 2007, Guo 2005, Nyilas 2008, Zhu 2011, Wang 2009, Leishman 2016, Correa 2016, Inoue 2017, Chen 2017, Lin 2018]; Napepld (Q8BH82) (male Swiss mice) [Cristino 2008]; Napepld (Q8BH82) (male C57BL/6 mice) [Nagy 2009]; studied in [Wellner 2011, Tsuboi 2011, Reguero 2014, Pickel 2012]

References:
[Ueda 2005] Ueda, N.; Okamoto, Y.; Morishita, J. N-acylphosphatidylethanolamine-hydrolyzing phospholipase D: a novel enzyme of the beta-lactamase fold family releasing anandamide and other N-acylethanolamines (2005), Life Sci., 77, 1750-1758.
[Wang 2006] Wang, J.; Okamoto, Y.; Morishita, J.; Tsuboi, K.; Miyatake, A.; Ueda, N. Functional analysis of the purified anandamide-generating phospholipase D as a member of the metallo-beta-lactamase family (2006), J. Biol. Chem., 281, 12325-12335.
[Egertova 2008] Egertova, M.; Simon, G.M.; Cravatt, B.F.; Elphick, M.R. Localization of N-acyl phosphatidylethanolamine phospholipase D (NAPE-PLD) expression in mouse brain: A new perspective on N-acylethanolamines as neural signaling molecules (2008), J. Comp. Neurol., 506, 604-615.
[Fezza 2005] Fezza, F.; Gasperi, V.; Mazzei, C.; Maccarrone, M. Radiochromatographic assay of N-acyl-phosphatidylethanolamine-specific phospholipase D activity (2005), Anal. Biochem., 339, 113-120.
[Okamoto 2005] Okamoto, Y.; Morishita, J.; Wang, J.; Schmid, P.C.; Krebsbach, R.J.; Schmid, H.H., Ueda, N. Mammalian cells stably overexpressing N-acylphosphatidylethanolamine-hydrolysing phospholipase D exhibit significantly decreased levels of N-acylphosphatidylethanolamines (2005), Biochem. J., 389, 241-247.
[Leung 2006] Leung, D.; Saghatelian, A.; Simon, G.M.; Cravatt, B.F. Inactivation of N-acyl phosphatidylethanolamine phospholipase D reveals multiple mechanisms for the biosynthesis of endocannabinoids (2006), Biochemistry, 45, 4720-4726.
[Okamoto 2007] Okamoto, Y.; Wang, J.; Morishita, J.; Ueda, N. Biosynthetic pathways of the endocannabinoid anandamide (2007), Chem. Biodivers., 4, 1842-1857.
[Liu 2002] Liu, Q.; Tonai, T.; Ueda, N. Activation of N-acylethanolamine-releasing phospholipase D by polyamines (2002), Chem. Phys. Lipids, 115, 77-84.
[Petersen 1999] Petersen, G.; Hansen, H.S. N-Acylphosphatidylethanolamine-hydrolysing phospholipase D lacks the ability to transphosphatidylate (1999), FEBS Lett., 455, 41-44.
[Okamoto 2003] Okamoto, Y.; Morishita, J.; Tsuboi, K.; Tonai, T.; Ueda, N. Molecular characterization of a phospholipase D generating anandamide and its congeners (2003), J. Biol. Chem., 279, 5298-5305.
[Guo 2005] Guo, Y.; Wang, H.; Okamoto, Y.; Ueda, N.; Kingsley, P.J.; Marnett, L.J.; Schmid, H.H.; Das, S.K.; Dey, S.K. N-Acylphosphatidylethanolamine-hydrolyzing phospholipase D is an important determinant of uterine anandamide levels during implantation (2005), J. Biol. Chem., 280, 23429-23432.
[Morishita 2005] Morishita, J.; Okamoto, Y.; Tsuboi, K.; Ueno, M.; Sakamoto, H.; Maekawa, N.; Ueda N. Regional distribution and age-dependent expression of N-acylphosphatidylethanolamine-hydrolyzing phospholipase D in rat brain (2005), J. Neurochem., 94, 753-762.
[Nyilas 2008] Nyilas, R.; Dudok, B.; Urbán, G.M.; Mackie, K.; Watanabe, M.; Cravatt, B.F.; Freund, T.F.; Katona, I. Enzymatic machinery for endocannabinoid biosynthesis associated with calcium stores in glutamatergic axon terminals (2008), J. Neurosci., 28, 1058-1063.
[Zhu 2011] Zhu, C.; Solorzano, C.; Sahar, S.; Realini, N.; Fung, E.; Sassone-Corsi, P.; Piomelli, D. Proinflammatory stimuli control NAPE-PLD expression in macrophages (2011), Mol. Pharmacol., 79, 786-792.
[Wang 2007] Wang, J.; Okamoto, Y.; Tsuboi, K.; Ueda, N. The stimulatory effect of phosphatidylethanolamine on N-acylphosphatidylethanolamine-hydrolyzing phospholipase D (NAPE-PLD) (2007), Neuropharmacology, 54, 8-15.
[Cristino 2008] Cristino, L.; Starowicz, K.; de Petrocellis, L.; Morishita, J.; Ueda, N.; Guglielmotti, V.; di Marzo, V. Immunohistochemical localization of anabolic and catabolic enzymes for anandamide and other putative endovanilloids in the hippocampus and cerebellar cortex of the mouse brain (2008), Neuroscience, 151, 955-968.
[Nagy 2009] Nagy, B.; Fedonidis, C.; Photiou, A.; Wahba, J.; Paule, C.C.; Ma, D.; Buluwela, L.; Nagy, I. Capsaicin-sensitive primary sensory neurons in the mouse express N-acyl phosphatidylethanolamine phospholipase D (2009), Neuroscience, 161, 572-577.
[Wang 2009] Wang, J.; Ueda, N. Biology of endocannabinoid synthesis system (2009), Prostaglandins Other Lipid Mediat., 89, 112-119.
[Wellner 2011] Wellner, N.; Tsuboi, K.; Madsen, A.N.; Holst, B.; Diep, T.A.; Nakao, M.; Tokumura, A.; Burns, M.P.; Deutsch, D.G.; Ueda, N.; Hansen, H.S. Studies on the anorectic effect of N-acylphosphatidylethanolamine and phosphatidylethanolamine in mice (2011), Biochim. Biophys. Acta, 1811, 508-512.
[Tsuboi 2011] Tsuboi, K.; Okamoto, Y.; Ikematsu, N.; Inoue, M.; Shimizu, Y.; Uyama, T.; Wang, J.; Deutsch, D.G.; Burns, M.P.; Ulloa, N.M.; Tokumura, A.; Ueda, N. Enzymatic formation of N-acylethanolamines from N-acylethanolamine plasmalogen through N-acylphosphatidylethanolamine-hydrolyzing phospholipase D-dependent and -independent pathways (2011), Biochim. Biophys. Acta, 1811, 565-577.
[Rivera 2014] Rivera, P.; Arrabal, S.; Vargas, A.; Blanco, E.; Serrano, A.; Pavon, F.J.; Rodriguez de Fonseca, F.; Suarez, J. Localization of peroxisome proliferator-activated receptor alpha (PPARalpha) and N-acyl phosphatidylethanolamine phospholipase D (NAPE-PLD) in cells expressing the Ca(2+)-binding proteins calbindin, calretinin, and parvalbumin in the adult rat hippocampus (2014), Front. Neuroanat., 8, 12.
[Hegyi 2012] Hegyi, Z.; Hollo, K.; Kis, G.; Mackie, K.; Antal, M. Differential distribution of diacylglycerol lipase-alpha and N-acylphosphatidylethanolamine-specific phospholipase d immunoreactivity in the superficial spinal dorsal horn of rats (2012), Glia, 60, 1316-1329.
[Reguero 2014] Reguero, L.; Puente, N.; Elezgarai, I.; Ramos-Uriarte, A.; Gerrikagoitia, I.; Bueno-Lopez, J.L.; Donate, F.; Grandes, P. Subcellular localization of NAPE-PLD and DAGL-alpha in the ventromedial nucleus of the hypothalamus by a preembedding immunogold method (2014), Histochem. Cell Biol., 141, 543-550.
[Pickel 2012] Pickel, V.M.; Shobin, E.T.; Lane, D.A.; Mackie, K. Cannabinoid-1 receptors in the mouse ventral pallidum are targeted to axonal profiles expressing functionally opposed opioid peptides and contacting N-acylphosphatidylethanolamine-hydrolyzing phospholipase D terminals (2012), Neuroscience, 227, 10-21.
[Leishman 2016] Leishman, E.; Mackie, K.; Luquet, S.; Bradshaw, H.B. Lipidomics profile of a NAPE-PLD KO mouse provides evidence of a broader role of this enzyme in lipid metabolism in the brain (2016), Biochim. Biophys. Acta, 1861, 491-500 .
[Correa 2016] Correa, F.; De Laurentiis, A.; Franchi, A.M. Ethanol downregulates N-acyl phosphatidylethanolamine-phospholipase D expression in BV2 microglial cells via epigenetic mechanisms (2016), Eur. J. Pharmacol., 786, 224-233 .
[Inoue 2017] Inoue, M.; Tsuboi, K.; Okamoto, Y.; Hidaka, M.; Uyama, T.; Tsutsumi, T.; Tanaka, T.; Ueda, N.; Tokumura, A. Peripheral tissue levels and molecular species compositions of N-acyl-phosphatidylethanolamine and its metabolites in mice lacking N-acyl-phosphatidylethanolamine-specific phospholipase D (2017), J. Biochem., 162, 449-458 .
[Chen 2017] Chen, Z.; Zhang, Y.; Guo, L.; Dosoky, N.; de Ferra, L.; Peters, S.; Niswender, K.D.; Davies, S.S. Leptogenic effects of NAPE require activity of NAPE-hydrolyzing phospholipase D (2017), J. Lipid Res., 58, 1624-1635 .
[Lin 2018] Lin, L.; Metherel, A.H.; Kitson, A.P.; Alashmali, S.M.; Hopperton, K.E.; Trepanier, M.O.; Jones, P.J.; Bazinet, R.P. Dietary fatty acids augment tissue levels of n-acylethanolamines in n-acylphosphatidylethanolamine phospholipase D (NAPE-PLD) knockout mice (2018), J. Nutr. Biochem., 62, 134-142 .